TPM4: pathway-derived functional interactions
Reactome functional interaction network. Organism: Homo sapiens.

TPM4 is acted on by [catalysis, same complex, shared input] MYH11, MYH3, MYH6, MYH8, MYL1, MYL10, MYL11, MYL12A, MYL12B, MYL2, MYL3, MYL4, MYL5, MYL6, MYL6B, MYL7, MYL9.
TPM4 is acted on by [expression control] SRF.
TPM4 is functionally linked, without direction, to [same complex] ACTN2, ACTN3, CALD1, DES, DMD, ITGA1, ITGB5, LMOD1, MYBPC1, MYBPC2, MYBPC3, NEB, PXN, SORBS1, SORBS3, TCAP, TLN1, TMOD1, TNNC1, TNNC2, TNNI1, TNNI2, TNNI3, TNNT1, TNNT2, TNNT3, TTN, VCL, VIM.